MNXR130195: unspecific monooxygenase

Reaction: Hydroxylated 13-methyl-tetradecanoic acid + NADP(+) + H2O = isopentadecanoic acid + O2 + NADPH
Not balanced or not checked.
Compounds:
- Hydroxylated 13-methyl-tetradecanoic acid (MNXM167956; sabiorkM:26106)
- NADP(+) (MNXM5; chebi:58349), C21H25N7O17P3, charge -3, SMILES NC(=O)C1=CC=C[N+]([C@@H]2O[C@H](COP(=O)([O-])OP(=O)([O-])OC[C@H]3O[C@@H](N4C=NC5=C4N=CN=C5N)[C@H](OP(=O)([O-])[O-])[C@@H]3O)[C@@H](O)[C@H]2O)=C1
- H2O (WATER; mnx:WATER), H2O, charge 0, SMILES [H]O[H]
- isopentadecanoic acid (MNXM58109; chebi:39250), C15H30O2, charge 0, SMILES CC(C)CCCCCCCCCCCC(=O)O
- O2 (MNXM735438; chebi:15379), O2, charge 0, SMILES O=O
- NADPH (MNXM738702; chebi:57783), C21H26N7O17P3, charge -4, SMILES NC(=O)C1=CN([C@@H]2O[C@H](COP(=O)([O-])OP(=O)([O-])OC[C@H]3O[C@@H](N4C=NC5=C4N=CN=C5N)[C@H](OP(=O)([O-])[O-])[C@@H]3O)[C@@H](O)[C@H]2O)C=CC1
EC numbers: 1.14.14.1 (unspecific monooxygenase)

The same reaction in each source database:
- SABIO-RK 10976: H+ + NADPH + O2 + 13-Methyl-tetradecanoic acid = H2O + NADP+ + Hydroxylated 13-methyl-tetradecanoic acid
